Neurobiology of microglial action in CNS injuries: receptor-mediated signaling mechanisms and functional roles
Neurobiology of microglial action in CNS injuries: receptor-mediated signaling mechanisms and functional roles. Xiaoming Hu, et al. Prog Neurobiol. ;0:60-84. PMC4121732, F3

Most FcγRs have a common α chain that contains an extracellular region with varying numbers of the immunoglobulin (Ig)-like domain. FcγRIIa has only a single α chain. FcγRI and FcγRIIIa are coupled to additional receptor subunits (two γ chains) that are involved in downstream signaling. The signaling pathways initiated by the engagement of different activating FcγRs usually begin with tyrosine phosporylation of the conserved immunoreceptor tyrosine-based activation motif (ITAM) in the cytoplasmic tail of the receptors or their associated subunits by kinases in the Src family. The subsequent recruitment of Syk-family kinases in turn permits interaction with other signaling proteins, such as PI3K, Src, and Ras, and further activates downstream signaling pathways that lead to specific biological functions. The activation of NFκB or the Ras/MEK/ERK pathway is critical for cytokine/chemokine production whereas the PI3K-Akt pathway is important for microglial phagocytosis. In contrast to the ITAM-mediated activation of microglia, the engagement of inhibitory FcγRIIb triggers immunoreceptor tyrosine-based inhibition motif (ITIM) activation through its cytoplasmic domain, resulting in the recruitment of phosphatases such as SHIP and SHP1. This attenuates the signaling cascades engaged by activating FcRs and diminishes downstream biological effects by acting in counterpoint to ITAM.
